Regulon: T-box(Ala) regulon
Species: Bacillus clausii KSM-K16
Database: RegPrecise 3
Biological process: Amino acid metabolism
Effector: Ala-tRNA
Regulator family: RF00230
Regulog: T-box(Ala) - Bacillales
Regulator type: RNA regulatory element
Size: 1 genes in 1 operons
Method: comparative genomics reconstruction; positions are relative to the first gene's start codon

Regulated operons:
- alaS. Element: TTATTGCGTTGATAG... at -265 (score 100.1). Genes: alaS (ABC1592): Alanyl-tRNA synthetase (EC 6.1.1.7).
